MAFTRR (Homo sapiens): relations recorded in Comparative Toxicogenomics Database

MAFTRR is affected by Lactic Acid [PMID 30851411]; gold molecular entity [PMID 34973136].